A pathway in Bos taurus.

Steps of the pathway (the order is not curated; it follows the arrows of the diagram):
1. (thio esters, carboxylic acid esters, amides) -> OH; OH; OH (thio esters, amides, carboxylic acid esters) (stimulated by (CES5A, ESD, LIPA, CES2, CES1))
2. Phosphoric acid esters -> OH (Phosphoric acid esters) (stimulated by (PON3, PON2, PON1))

Gene products (8): CES5A, ESD, LIPA, PON3, CES2, PON2, CES1, PON1

Small molecules: thio esters, Phosphoric acid esters, carboxylic acid esters, amides

This is the pathway: Phase I biotransformations, non-P450
Bos taurus pathway, WikiPathways WP1021
This pathway was inferred from Homo sapiens pathway WP136(r95126)] with a 100.0% conversion rate.
Classified as: cytochrome P450-independent phase I biotransformation pathway

This pathway lists several phase 1 biotransformations and their related enzymes.

Diagram labels: Hydrolysis
References:
- Klaassen, C.D. et al. (2003) Casarett & Doull's Essentials of Toxicology . ISBN 978-0-07-138914-3